Organism: Borrelia recurrentis (strain A1)

Member: Queuine tRNA-ribosyltransferase, gene tgt (BRE_820), UniProt B5RQE7, EC 2.4.2.29
  7-aminomethyl-7-carbaguanine + guanosine(34) in tRNA = 7-aminomethyl-7-carbaguanosine(34) in tRNA + guanine [RHEA:24104]
  Cofactors: Zn(2+)
  Function: Catalyzes the base-exchange of a guanine (G) residue with the queuine precursor 7-aminomethyl-7-deazaguanine (PreQ1) at position 34 (anticodon wobble position) in tRNAs with GU(N) anticodons (tRNA-Asp, -Asn, -His and -Tyr). Catalysis occurs through a double-displacement mechanism. The nucleophile active site attacks the C1' of nucleotide 34 to detach the guanine base from the RNA, forming a covalent enzyme-RNA intermediate. The proton acceptor active site deprotonates the incoming PreQ1, allowing a nucleophilic attack on the C1' of the ribose to form the product. After dissociation, two additional enzymatic reactions on the tRNA convert PreQ1 to queuine (Q), resulting in the hypermodified nucleoside queuosine (7-(((4,5-cis-dihydroxy-2-cyclopenten-1-yl)amino)methyl)-7-deazaguanosine).
  Evidence for the pathway: by sequence model

Pathway: tRNA-queuosine biosynthesis (trna modification) in Borrelia recurrentis (strain A1).
